LtbR regulon
Corynebacterium aurimucosum ATCC 700975, RegPrecise 3

Biological process: Tryptophan biosynthesis; Leucine biosynthesis
Regulator family: IclR
Regulator locus tag: cauri_1154
Regulog: LtbR - Corynebacteriaceae
Regulator type: Transcription factor
Regulation mode: repressor
Size: 5 genes in 5 operons
Method: comparative genomics reconstruction; positions are relative to the first gene's start codon

Regulated operons:
Operon leuA
  Site: CGTCCCAATATGTGAAATC at -268 (score 4.5)
  leuA (cauri_0182): 2-isopropylmalate synthase
Operon leuB
  Site: AATCCCACAAAATGAAACT at -11 (score 5.1)
  leuB (cauri_1136): 3-isopropylmalate dehydrogenase (EC 1.1.1.85)
Operon leuC
  Sites: TCTCCCATATAATGAAATC at -56 (score 4.2); CGTCCCATTAATTGAGATT at -35 (score 5)
  leuC (cauri_1155): 3-isopropylmalate dehydratase large, subunit (EC 4.2.1.33)
Operon ilvC
  Site: CGTCCCAAAGTGTGATACA at -88 (score 3.9)
  ilvC (cauri_1132): Ketol-acid reductoisomerase (EC 1.1.1.86)
Operon cg1658
  Sites: TTTTTCACCCATTGAGACT at -99 (score 4.1); CATTTCATTACGTGGGACG at -78 (score 4.8)
  cg1658 (cauri_1287): Putative leucine permease
